Reactions with no subsystem in Thermotoga maritima MSB8
Subsystem of Published model T_Maritima, a genome-scale metabolic model of Thermotoga maritima MSB8. It holds 37 reactions and 36 genes.

1. Acetyl-CoA ACP transacylase
   acyl carrier protein + Acetyl-CoA -> Acetyl-ACP + Coenzyme A  (cytoplasm)
   Genes: TM_0802

2. phosphoribosylaminoimidazolecarboxamide formyltransferase
   10-Formyltetrahydrofolate + 5-Amino-1-(5-Phospho-D-ribosyl)imidazole-4-carboxamide -> 5-Formamido-1-(5-phospho-D-ribosyl)imidazole-4-carboxamide + 5,6,7,8-Tetrahydrofolate  (cytoplasm)
   Genes: TM_1249

3. L-aspartate oxidase
   L-Aspartate + Nicotinamide adenine dinucleotide -> 2 H+ + Iminoaspartate + Nicotinamide adenine dinucleotide - reduced  (cytoplasm)
   Genes: TM_1643

4. ATP phosphoribosyltransferase reversible
   ATP + 5-Phospho-alpha-D-ribose 1-diphosphate <-> Diphosphate + 1-(5-Phosphoribosyl)-ATP  (cytoplasm)
   Genes: TM_1042 and TM_1043

5. Biotin synthase
   Dethiobiotin + 2 Sulfur -> Biotin + Hydrogen sulfide  (cytoplasm)
   Genes: TM_1269

6. butyrate kinase
   ATP + Butyrate (n-C4:0) -> ADP + Butanoyl phosphate  (cytoplasm)
   Genes: TM_1754

7. chorismate mutase reversible
   chorismate <-> Prephenate  (cytoplasm)
   Genes: TM_0155

8. prephenate dehydratase
   H+ + Prephenate <-> CO2 + H2O + Phenylpyruvate  (cytoplasm)
   Genes: TM_0155

9. prephenate dehydrogenase reversible
   Nicotinamide adenine dinucleotide + Prephenate <-> 3-(4-Hydroxyphenyl)pyruvate + CO2 + Nicotinamide adenine dinucleotide - reduced  (cytoplasm)
   Genes: TM_0344

10. Creatinine amidohydrolase, EC 3.5.2.10
   Creatinine + H2O -> Creatine  (cytoplasm)
   Genes: TM_0413

11. cysteine transaminase irreversible
   L-Glutamate + Mercaptopyruvate -> 2-Oxoglutarate + L-Cysteine  (cytoplasm)
   Genes: TM_1698 or TM_1255

12. glutamate dehydrogenase (NAD)
   L-Glutamate + H2O + Nicotinamide adenine dinucleotide <-> 2-Oxoglutarate + H+ + Nicotinamide adenine dinucleotide - reduced + Ammonium  (cytoplasm)
   Genes: TM_1015

13. Biomass Thermotoga - values taken from iJR904
   0.05 5-Methyltetrahydrofolate + 0.003495 Thermotoga maritima glycolipid 1 + 0.003495 Thermotoga maritima glycolipid 2 + 5e-05 Acetyl-CoA + 0.488 L-Alanine + 0.001 AMP + 0.281 L-Arginine + 0.458 L-Aspartate + 45.7318 ATP + 6e-06 Coenzyme A + 0.126 CTP + 0.087 L-Cysteine + 0.0247 dATP + 0.0254 dCTP + 0.0254 dGTP + 0.001398 13,14-Dimethyloctacosanedioic acid ACP (C30:0 ACP) + 0.001398 15,16-Dimethyltriacontanedioic acid ACP (C32:0 ACP) + 0.0247 dTTP + 1e-05 Flavin adenine dinucleotide oxidized + 0.25 L-Glutamine + 0.25 L-Glutamate + 0.582 Glycine + 0.154 Glycogen + 0.203 GTP + 45.5608 H2O + 0.09 L-Histidine + 0.276 L-Isoleucine + 0.428 L-Leucine + 0.326 L-Lysine + 0.146 L-Methionine + 0.00215 Nicotinamide adenine dinucleotide + 5e-05 Nicotinamide adenine dinucleotide - reduced + 0.00013 Nicotinamide adenine dinucleotide phosphate + 0.0004 Nicotinamide adenine dinucleotide phosphate - reduced + 0.001398 1,2-dihexadecanoyl-sn-glycerol 3-phosphate + 0.0276 Peptidoglycan subunit of Thermotoga maritima + 0.001398 Phosphatidylglycerophosphate (dihexadecanoyl, n-C16:0) + 0.176 L-Phenylalanine + 0.21 L-Proline + 0.035 Putrescine + 0.205 L-Serine + 0.007 Spermidine + 3e-06 Succinyl-CoA + 0.241 L-Threonine + 0.054 L-Tryptophan + 0.131 L-Tyrosine + 0.001398 Undecaprenyl diphosphate + 0.136 UTP + 0.402 L-Valine -> 45.5608 ADP + 45.5603 H+ + 45.5628 Phosphate + 0.7302 Diphosphate  (cytoplasm)

14. metb1 (rev)
   O-Acetyl-L-homoserine + L-Cysteine -> Acetate + L-Cystathionine + H+  (cytoplasm)
   Genes: TM_1270

15. dihydoorotic acid dehydrogenase
   (S)-Dihydroorotate + Nicotinamide adenine dinucleotide <-> Nicotinamide adenine dinucleotide - reduced + Orotate  (cytoplasm)
   Genes: TM_0333 and TM_0334

16. 3-dehydroquinate dehydratase
   3-Dehydroquinate <-> 3-Dehydroshikimate + H2O  (cytoplasm)
   Genes: TM_0349

17. Deoxyribokinase reversible
   ATP + Deoxyribose <-> 2-Deoxy-D-ribose 5-phosphate + ADP + H+  (cytoplasm)
   Genes: TM_0960

18. 1-deoxy-D-xylulose-5-phosphate reductoisomerase
   1-deoxy-D-xylulose 5-phosphate + H+ + Nicotinamide adenine dinucleotide phosphate - reduced <-> 2-C-methyl-D-erythritol 4-phosphate + Nicotinamide adenine dinucleotide phosphate  (cytoplasm)
   Genes: TM_0889

19. L-glutamate 5-semialdehyde dehydratase, reversible
   L-Glutamate 5-semialdehyde <-> 1-Pyrroline-5-carboxylate + H2O + H+  (cytoplasm)
   Genes: S_0001

20. Glycerol dehydrogenase reversible
   Glycerol + Nicotinamide adenine dinucleotide <-> Dihydroxyacetone + H+ + Nicotinamide adenine dinucleotide - reduced  (cytoplasm)
   Genes: TM_0423

21. CTP:Inositol-1-phosphate cytidylyltransferase
   CTP + H+ + 1D-myo-Inositol 1-phosphate -> CDP-Inositol + Diphosphate  (cytoplasm)
   Genes: TM_1418

22. Phospho-di-inositol-1-phosphate synthase
   CDP-Inositol + myo-Inositol -> CMP + di-myo-inositol 1,1' phosphate + H+  (cytoplasm)
   Genes: TM_1418

23. lactaldehyde dehydrogenase
   H2O + L-Lactaldehyde + Nicotinamide adenine dinucleotide <-> 2 H+ + L-Lactate + Nicotinamide adenine dinucleotide - reduced  (cytoplasm)

24. D-mannonate hydrolyase
   D-Mannonate <-> 2-Dehydro-3-deoxy-D-gluconate + H2O  (cytoplasm)
   Genes: TM_0069

25. 2-dehydro-3-deoxygluconokinase reversible
   2-Dehydro-3-deoxy-D-gluconate + ATP <-> 2-Dehydro-3-deoxy-D-gluconate 6-phosphate + ADP + H+  (cytoplasm)
   Genes: TM_0067

26. 5-methylthioribose-1-phosphate isomerase irreversible
   5-Methylthio-5-deoxy-D-ribose 1-phosphate -> 5-Methylthio-5-deoxy-D-ribulose 1-phosphate  (cytoplasm)
   Genes: TM_0911

27. NADH peroxidase, EC 1.11.1.1
   Hydrogen peroxide + H+ + Nicotinamide adenine dinucleotide - reduced -> 2 H2O + Nicotinamide adenine dinucleotide  (cytoplasm)

28. nicotinamide-nucleotide adenylyltransferase
   ATP + H+ + NMN <-> Nicotinamide adenine dinucleotide + Diphosphate  (cytoplasm)
   Genes: TM_0097

29. NADH oxidase, EC 1.6.3.1, 1.6.3.3
   H+ + Nicotinamide adenine dinucleotide - reduced + O2 -> Hydrogen peroxide + Nicotinamide adenine dinucleotide  (cytoplasm)
   Genes: TM_1432 and TM_1433

30. phosphoglucosamine mutase
   D-Glucosamine 6-phosphate -> D-Glucosamine 1-phosphate  (cytoplasm)
   Genes: TM_0184

31. 1-(5-phosphoribosyl)-5-[(5-phosphoribosylamino)methylideneamino)imidazole-4-carboxamide isomerase (irreversible)
   1-(5-Phosphoribosyl)-5-[(5-phosphoribosylamino)methylideneamino]imidazole-4-carboxamide -> 5-[(5-phospho-1-deoxyribulos-1-ylamino)methylideneamino]-1-(5-phosphoribosyl)imidazole-4-carboxamide  (cytoplasm)
   Genes: TM_1037

32. L-ribulokinase (L-ribulose) (reversible)
   ATP + L-Ribulose <-> ADP + H+ + L-Ribulose 5-phosphate  (cytoplasm)
   Genes: TM_0284

33. ribokinase reversible
   ATP + D-Ribose <-> ADP + H+ + alpha-D-Ribose 5-phosphate  (cytoplasm)
   Genes: TM_0960

34. L-serine deaminase (rev)
   L-Serine <-> Ammonium + Pyruvate  (cytoplasm)
   Genes: TM_0356

35. L-allo-Threonine Aldolase
   L-Allo-threonine <-> Acetaldehyde + Glycine  (cytoplasm)
   Genes: TM_1744

36. thiamine-phosphate kinase
   ATP + Thiamin monophosphate <-> ADP + Thiamine diphosphate  (cytoplasm)

37. tryptophan synthase (indoleglycerol phosphate)
   C'-(3-Indolyl)-glycerol 3-phosphate + L-Serine -> Glyceraldehyde 3-phosphate + H2O + L-Tryptophan  (cytoplasm)
   Genes: TM_0137 and TM_0138 and TM_0539

Genes: TM_0802, TM_1249, TM_1643, TM_1042, TM_1043, TM_1269, TM_1754, TM_0155, TM_0413, TM_1698, TM_1255, TM_0067, TM_0333, TM_0334, TM_0349, TM_0960, TM_0889, S_0001, TM_1015, TM_0423, TM_1418, TM_1270, TM_0069, TM_0911, TM_0097, TM_1432, TM_1433, TM_0184, TM_0344, TM_1037, TM_0284, TM_0356, TM_1744, TM_0137, TM_0138, TM_0539